afap1l2 (ZFIN:ZDB-GENE-100318-1)
Organism: Danio rerio
Type: Gene Ontology causal activity model

Annotated activities:
- afap1l2 acts causally upstream of or within closure of optic fissure [mutant phenotype: PMID 30521666]